A KEGG ortholog group

[Reactions catalysed]
  trans-3-Hydroxy-L-proline <=> 1-Pyrroline-2-carboxylate + H2O (R04374)

[Pathways]
  Arginine and proline metabolism (map00330)
  Metabolic pathways (map01100)

[Functional classification]
  Enzymes > 4. Lyases > 4.2  Carbon-oxygen lyases > 4.2.1  Hydro-lyases > 4.2.1.77  this ortholog

This ortholog is trans-L-3-hydroxyproline dehydratase.
KEGG ortholog K22548
Symbol: lhpL
EC: 4.2.1.77

[Genes in model organisms]
  Pseudomonas aeruginosa PAO1: PA1255

[Cross-references]
  COG: COG3938
  GO: 0050346

[References]
  Watanabe S et al. Functional characterization of aconitase X as a cis-3-hydroxy-L-proline dehydratase. Sci Rep 6:38720 (2016) doi:10.1038/srep38720
